Pathway figure: An unhealthy lifestyle may, via continuous depression of NRF2, affect redox, protein and metabolic homoeostasis and increase the risk of burden of lifestyle diseases
Paper: Understanding the role of the cytoprotective transcription factor nuclear factor erythroid 2-related factor 2—lessons from evolution, the animal kingdom and rare progeroid syndromes. Peter Stenvinkel, et al. Nephrol Dial Transplant. 2020 Dec;35(12):2036-2045. PMC7716811, FIGURE 4
Possible Homo sapiens genes, matched automatically to the figure's text: KEAP1

Caption: An unhealthy lifestyle may, via continuous depression of NRF2, affect redox, protein and metabolic homoeostasis and increase the risk of burden of lifestyle diseases. Whereas the typical Western diet seems to inhibit NRF2 cell defense pathways, diets based on bioactive compounds and fermented products have been shown to activate this cytoprotective system. While physical activity stimulates NRF2–KEAP1 [] and contributes to stress resilience, cigarette smoking [] and psychological stress [] blocks the protective expression of the NRF2–KEAP1 pathway. NRF2 and KEAP1 can be seen as having a ‘yin and yang’ relationship in which graded inhibition of KEAP1 increased the expression of NRF2, which in turn increases the expression of hundreds of cytoprotective genes. A comprehensive overview of the molecular mechanisms governing the functions of KEAP1 and NRF2 was published by Yamamoto et al. []. Studies need to test if the various synthetic NRF2 stimulators (such as BARD) and KEAP1 inhibitors (such as itaconate) can protect against the plethora of inflammatory diseases that accumulate with age.
